(15Z)-3-oxotetracosenoyl-CoA (cpd40379) in ModelSEED biochemistry

formula C45H74N7O18P3S, charge -4; SMILES CCCCCCCC/C=C\CCCCCCCCCCCC(=O)CC(=O)SCCNC(=O)CCNC(=O)[C@H](O)C(C)(C)COP(=O)([O-])OP(=O)([O-])OC[C@H]1O[C@@H](n2cnc3c(N)ncnc32)[C@H](O)[C@@H]1OP(=O)([O-])[O-]; InChIKey OYATWRUGHUAXMW-YVBAAGQKSA-J

Synonyms: (15Z)-3-oxotetracos-15-enoyl-CoA; (15Z)-3-ketotetracosenoyl-CoA(4-); (15Z)-3-ketotetracosenoyl-coenzyme A(4-); (15Z)-3-oxotetracosenoyl-coenzyme A(4-); 3'-phosphonatoadenosine 5'-{3-[(3R)-3-hydroxy-2,2-dimethyl-4-({3-[(2-{[(15Z)-3-oxotetracos-15-enoyl]sulfanyl}ethyl)amino]-3-oxopropyl}amino)-4-oxobutyl] diphosphate}; 3-keto-15Z-tetracosenoyl-CoA(4-); 3-oxo-15Z-tetracosenoyl-coenzyme A(4-); 3-oxo-15cis-tetracosenoyl-CoA(4-)

MetaCyc CPD-22039; ChEBI 74071

Formed in:
- H+ + Malonyl-CoA + Docosenoyl-CoA <=> CoA + CO2 + (15Z)-3-oxotetracosenoyl-CoA (rxn50514)
- H+ + Malonyl-CoA + (13Z)-docos-13-enoyl-CoA <=> CoA + CO2 + (15Z)-3-oxotetracosenoyl-CoA (rxn60046)
Consumed in:
- NADPH + H+ + (15Z)-3-oxotetracosenoyl-CoA <=> NADP + (3R)-hydroxy-(15Z)-tetracosenoyl-CoA (rxn50957)